aminopropylcadaverine biosynthesis

Organisms with evidence: Bacillus subtilis subsp. subtilis str. 168, Bacillus subtilis, Homo sapiens, Saccharomyces cerevisiae, Escherichia coli str. K-12 substr. MG1655, Pseudoselenomonas ruminantium, Aliivibrio salmonicida LFI1238, Streptomyces coelicolor A3(2), Streptomyces pilosus
Source: MetaCyc

Identifier: PWY0-1303
Pathway class: Amide, Amidine, Amine, and Polyamine Biosynthesis
Part of: superpathway of polyamine biosynthesis I
Linked pathways: L-lysine -> L-lysine biosynthesis I
Expected taxonomic range: Bacteria
Key reactions: aminopropylcadaverine synthase

Reaction steps:
1. S-adenosyl-L-methionine + H+ => S-adenosyl 3-(methylsulfanyl)propylamine + CO2 (EC 4.1.1.50; SAMDECARB-RXN)
   enzyme: adenosylmethionine decarboxylase [Bacillus subtilis], encoded by speH (BSU29010)
   enzyme: S-adenosylmethionine decarboxylase, gene not recorded (protein α cleavage product of SpeD + β cleavage product of SpeD); cofactors: pyruvate, Mg2+; activated by Fe3+, Al3+, Li+, Co2+, Fe2+, Ca2+, Mn2+; inhibited by 5'-(dimethylsulfonio)-5'-deoxyadenosine (competitive), Zn2+, 9-[6(RS)-8-diamino-5,6,7,8-tetradeoxy-β-D-ribo-octofuranosyl]-9H-purin-6-amine, cyanoborohydride, methylglyoxalbis(guanylhydrazone) (competitive), 9-[6(RS)-C-carboxamido-5,6,7-trideoxy-β-D-ribo-octofuranosyl]-9H-purin-6-amine, 9-[6(S),9-diamino-5,6,7,8,9-pentadeoxy-β-D-ribo-nonafuranosyl]-9H-purin-6-amine, 5'-[(3-aminopropyl)methylamino]-5'-deoxyadenosine, spermidine, 5'-[(3-aminopropyl)-amino]-5'-deoxyadenosine, borohydride, ethylglyoxalbis(guanylhydrazone) (competitive), 5'-(aminoiminomethyl)amino-5'-deoxyadenosine, S-adenosyl 3-(methylsulfanyl)propylamine (competitive), phenylhydrazine
   enzyme: S-adenosylmethionine decarboxylase, gene not recorded
   enzyme: S-adenosylmethionine decarboxylase, gene not recorded (protein S-adenosylmethionine decarboxylase, β chain + S-adenosylmethionine decarboxylase, α chain); activated by putrescine; inhibited by S-adenosyl 3-(methylsulfanyl)propylamine (competitive), methylglyoxalbis(guanylhydrazone), semicarbazide, brocresine
   enzyme: S-adenosylmethionine decarboxylase [Bacillus subtilis], encoded by speD
   enzyme: S-adenosylmethionine decarboxylase [Homo sapiens], encoded by AMD1
   enzyme: S-adenosylmethionine decarboxylase [Saccharomyces cerevisiae], encoded by SPE2
   enzyme: S-adenosylmethionine decarboxylase [Escherichia coli], encoded by speD
2. L-lysine + H+ => cadaverine + CO2 (EC 4.1.1.18; LYSDECARBOX-RXN)
   enzyme: L-lysine decarboxylase, gene not recorded; cofactors: pyridoxal 5'-phosphate; activated by Fe2+
   enzyme: L-lysine decarboxylase [Selenomonas ruminantium], encoded by ldc (O50657); inhibited by DL -α-difluoromethyllysine (competitive), difluoromethylornithine (competitive)
   enzyme: lysine decarboxylase [Escherichia coli], encoded by ldcC (b0186); cofactors: pyridoxal 5'-phosphate; inhibited by pppGpp, ppGpp, putrescine, spermidine; located in cytosol
   enzyme: L-lysine decarboxylase [Aliivibrio salmonicida], encoded by bibA (B6EP92)
   enzyme: L-lysine decarboxylase, gene not recorded
   enzyme: L-lysine decarboxylase [Streptomyces coelicolor], encoded by desA (Q9L072); cofactors: pyridoxal 5'-phosphate
   enzyme: L-lysine decarboxylase, gene not recorded; cofactors: pyridoxal 5'-phosphate
   enzyme: lysine decarboxylase [Escherichia coli], encoded by cadA (b4131); cofactors: pyridoxal 5'-phosphate; inhibited by ppGpp, 6-aminohexanoate (competitive); located in cytosol
   enzyme: lysine decarboxylase [Streptomyces pilosus], encoded by desA
3. cadaverine + S-adenosyl 3-(methylsulfanyl)propylamine => H+ + aminopropylcadaverine + S-methyl-5'-thioadenosine (EC 2.5.1.-; RXN0-5217)
   enzyme: aminopropylcadaverine synthase [Escherichia coli], encoded by speE (b0121); located in cytosol
   follows step 1

Genes (10): speH, speD, AMD1, SPE2, ldc, ldcC, bibA, desA, cadA, speE
